Pathway figure: RIP3 Translocation into Mitochondria Promotes Mitofilin Degradation to Increase Inflammation and Kidney Injury after Renal Ischemia–Reperfusion
Paper: RIP3 Translocation into Mitochondria Promotes Mitofilin Degradation to Increase Inflammation and Kidney Injury after Renal Ischemia–Reperfusion. Yansheng Feng, et al. Cells. 2022 Jun;11(12):1894. PMC9220894, F11
Automatic matches of the figure's words to Homo sapiens gene names (unchecked): RIPK3, MPRIP, RELA, SYT1, GORASP1, WNK1, STING1, CGAS

Caption: Graphic abstract summarizing the proposed mechanism whereby increased RIP3 in response to renal I/R reduces Mitofilin levels to amplify inflammation and exacerbates kidney injury. An increase in cytosolic RIP3 levels in response to kidney I/R promotes the translocation of RIP3 into the mitochondria, where it interacts with and favors Mitofilin degradation, leading to increased mitochondrial structural damage and dysfunction. The following increase in ROS production in the mitochondria is proposed to enable mtDNA damage and release into the cytosol, where the mtDNA activates the cGAS–STING–p-p65 pathway, leading to increased nuclear transcription of pro-inflammatory markers that subsequently exacerbate renal I/R injury.
